Smoke
Rattus norvegicus, Comparative Toxicogenomics Database, MeSH D012906

Smoke results in increased secretion of protein:
- Ccl2, Ccl22, Csf2, Cxcl1, Cxcl2, CXCL8, F7, Il6, Tnf (PMID 17041012)

Smoke results in increased expression of mRNA:
- Ccl2, Cxcl2, Hmox1, Ogg1 (PMID 20864625)
- Ednrb (PMID 18718921)
- Nos2 (PMID 24257033)

Smoke analog results in increased phosphorylation of protein:
- Akt1, Mapk1, Mapk3, Nfkbia, Rela (PMID 19299917)

Smoke results in increased metabolism of protein:
- Atp5f1a, Ckmt1, Dld, Sdha, Vdac1 (PMID 19133281)

Smoke results in decreased activity of protein:
- Cat, Gsr, Maoa, Maob (PMID 24257033)
- Mpo (PMID 15976189)

Smoke analog results in increased expression of protein:
- CXCL8, Tgfb1, Tnf, Vegfa (PMID 24998638)
- Ednrb (PMID 20716444)

Smoke results in decreased expression of protein:
- Ccl2, Il1b (PMID 15976189)
- Sirt1 (PMID 36183783)
- Sirt2 (PMID 17041012)

Smoke results in increased expression of protein:
- Hmox1, Nos2 (PMID 24257033)
- Ednra (PMID 36183783)
- Ednrb (PMID 18718921)

Smoke results in increased phosphorylation of protein:
- Mapk1, Mapk3, Rela (PMID 18718921)

Smoke results in increased activity of protein:
- Ache (PMID 24257033)
- Mpo (PMID 22664789)

Smoke analog results in increased activity of protein:
- Mmp9 (PMID 16002570)
- Mras (PMID 19299917)

Smoke analog results in increased expression of mRNA:
- Mmp9 (PMID 19299917)

Smoke analog results in increased secretion of protein:
- Mmp9 (PMID 19299917)

Smoke analog affects the expression of mRNA:
- Nos3 (PMID 16002570)

Smoke results in decreased phosphorylation of protein:
- Prkaa1 (PMID 36183783)

Smoke affects the localization of protein:
- Rela (PMID 22664789)

Interactions in context:
- Plant Extracts inhibits the reaction [Smoke results in increased activity of ACHE protein] (PMID 24257033)
- 2-(4-morpholinyl)-8-phenyl-4H-1-benzopyran-4-one inhibits the reaction [Smoke analog results in increased phosphorylation of AKT1 protein] (PMID 19299917)
- FTI 277 inhibits the reaction [Smoke analog results in increased phosphorylation of AKT1 protein] (PMID 19299917)
- GGTI-2133 inhibits the reaction [Smoke analog results in increased phosphorylation of AKT1 protein] (PMID 19299917)
- Simvastatin inhibits the reaction [Smoke analog results in increased phosphorylation of AKT1 protein] (PMID 19299917)
- Plant Extracts inhibits the reaction [Smoke results in decreased activity of CAT protein] (PMID 24257033)
- Carbocysteine inhibits the reaction [Smoke analog results in increased expression of CXCL8 protein] (PMID 24998638)
- Resveratrol inhibits the reaction [Smoke results in increased secretion of CXCL8 protein] (PMID 17041012)
- SIRT1 protein affects the reaction [Smoke results in increased secretion of CXCL8 protein] (PMID 17041012)
- sirtinol promotes the reaction [Smoke results in increased secretion of CXCL8 protein] (PMID 17041012)
- acadesine inhibits the reaction [Smoke results in increased expression of EDNRA protein] (PMID 36183783)
- Resveratrol inhibits the reaction [Smoke results in increased expression of EDNRA protein] (PMID 36183783)
- SB 203580 inhibits the reaction [Smoke results in increased expression of EDNRA protein] (PMID 36183783)
- U 0126 inhibits the reaction [Smoke results in increased expression of EDNRA protein] (PMID 36183783)
- 2-(2-amino-3-methoxyphenyl)-4H-1-benzopyran-4-one inhibits the reaction [Smoke results in increased expression of EDNRB protein] (PMID 18718921)
- acadesine inhibits the reaction [Smoke results in increased expression of EDNRB protein] (PMID 36183783)
- Cycloheximide inhibits the reaction [Smoke analog results in increased expression of EDNRB protein] (PMID 20716444)
- Dactinomycin inhibits the reaction [Smoke analog results in increased expression of EDNRB protein] (PMID 20716444)
- N-(3,5-bis(trifluoromethyl)phenyl)-5-chloro-2-hydroxybenzamide inhibits the reaction [Smoke results in increased expression of EDNRB protein] (PMID 18718921)
- pyrazolanthrone inhibits the reaction [Smoke analog results in increased expression of EDNRB protein] (PMID 20716444)
- Resveratrol inhibits the reaction [Smoke results in increased expression of EDNRB protein] (PMID 36183783)
- SB 203580 inhibits the reaction [Smoke results in increased expression of EDNRB mRNA] (PMID 18718921)
- SB 203580 inhibits the reaction [Smoke results in increased expression of EDNRB protein] (PMID 18718921, 36183783)
- SB 239063 inhibits the reaction [Smoke results in increased expression of EDNRB mRNA] (PMID 18718921)
- SB 239063 inhibits the reaction [Smoke results in increased expression of EDNRB protein] (PMID 18718921)
- U 0126 inhibits the reaction [Smoke analog results in increased expression of EDNRB protein] (PMID 20716444)
- U 0126 inhibits the reaction [Smoke results in increased expression of EDNRB mRNA] (PMID 18718921)
- U 0126 inhibits the reaction [Smoke results in increased expression of EDNRB protein] (PMID 18718921, 36183783)
- wedelolactone inhibits the reaction [Smoke results in increased expression of EDNRB protein] (PMID 18718921)
- [Smoke results in increased abundance of Particulate Matter] which results in increased expression of FLT1 protein (PMID 38750704)
- [Smoke results in increased abundance of Particulate Matter] which affects the expression of FLT2 mRNA (PMID 38750704)
- Plant Extracts inhibits the reaction [Smoke results in decreased activity of GSR protein] (PMID 24257033)
- [Smoke results in increased abundance of Particulate Matter] which affects the expression of HIF1A mRNA (PMID 38750704)
- [Smoke results in increased abundance of Particulate Matter] which results in increased expression of HIF1A protein (PMID 38750704)
- Plant Extracts inhibits the reaction [Smoke results in increased expression of HMOX1 mRNA] (PMID 24257033)
- Plant Extracts inhibits the reaction [Smoke results in increased expression of HMOX1 protein] (PMID 24257033)
- [Smoke results in increased abundance of Particulate Matter] which affects the expression of KDR mRNA (PMID 38750704)
- [Smoke results in increased abundance of Particulate Matter] which results in increased expression of KDR protein (PMID 38750704)
- Plant Extracts inhibits the reaction [Smoke results in decreased activity of MAOA protein] (PMID 24257033)
- Plant Extracts inhibits the reaction [Smoke results in decreased activity of MAOB protein] (PMID 24257033)
- 2-(2-amino-3-methoxyphenyl)-4H-1-benzopyran-4-one inhibits the reaction [Smoke results in increased phosphorylation of MAPK1 protein] (PMID 18718921)
- FTI 277 inhibits the reaction [Smoke analog results in increased phosphorylation of MAPK1 protein] (PMID 19299917)
- GGTI-2133 inhibits the reaction [Smoke analog results in increased phosphorylation of MAPK1 protein] (PMID 19299917)
- Simvastatin inhibits the reaction [Smoke analog results in increased phosphorylation of MAPK1 protein] (PMID 19299917)
- U 0126 inhibits the reaction [Smoke analog results in increased phosphorylation of MAPK1 protein] (PMID 19299917)
- U 0126 inhibits the reaction [Smoke results in increased phosphorylation of MAPK1 protein] (PMID 18718921, 36183783)
- 2-(2-amino-3-methoxyphenyl)-4H-1-benzopyran-4-one inhibits the reaction [Smoke results in increased phosphorylation of MAPK3 protein] (PMID 18718921)
- FTI 277 inhibits the reaction [Smoke analog results in increased phosphorylation of MAPK3 protein] (PMID 19299917)
- GGTI-2133 inhibits the reaction [Smoke analog results in increased phosphorylation of MAPK3 protein] (PMID 19299917)
- Simvastatin inhibits the reaction [Smoke analog results in increased phosphorylation of MAPK3 protein] (PMID 19299917)
- U 0126 inhibits the reaction [Smoke analog results in increased phosphorylation of MAPK3 protein] (PMID 19299917)
- U 0126 inhibits the reaction [Smoke results in increased phosphorylation of MAPK3 protein] (PMID 18718921, 36183783)
- 2-(4-morpholinyl)-8-phenyl-4H-1-benzopyran-4-one inhibits the reaction [Smoke analog results in increased expression of MMP9 mRNA] (PMID 19299917)
- 2-(4-morpholinyl)-8-phenyl-4H-1-benzopyran-4-one inhibits the reaction [Smoke analog results in increased secretion of MMP9 protein] (PMID 19299917)
- 5-iodo-3-((3,5-dibromo-4-hydroxyphenyl)methylene)-2-indolinone inhibits the reaction [Smoke analog results in increased expression of MMP9 mRNA] (PMID 19299917)
- farnesyl pyrophosphate inhibits the reaction [Simvastatin inhibits the reaction [Smoke analog results in increased expression of MMP9 mRNA]] (PMID 19299917)
- farnesyl pyrophosphate inhibits the reaction [Simvastatin inhibits the reaction [Smoke analog results in increased secretion of MMP9 protein]] (PMID 19299917)
- FTI 277 inhibits the reaction [Smoke analog results in increased expression of MMP9 mRNA] (PMID 19299917)
- FTI 277 inhibits the reaction [Smoke analog results in increased secretion of MMP9 protein] (PMID 19299917)
- geranylgeranyl pyrophosphate inhibits the reaction [Simvastatin inhibits the reaction [Smoke analog results in increased expression of MMP9]] (PMID 19299917)
- geranylgeranyl pyrophosphate inhibits the reaction [Simvastatin inhibits the reaction [Smoke analog results in increased expression of MMP9 mRNA]] (PMID 19299917)
- geranylgeranyl pyrophosphate inhibits the reaction [Simvastatin inhibits the reaction [Smoke analog results in increased secretion of MMP9 protein]] (PMID 19299917)
- GGTI-2133 inhibits the reaction [Smoke analog results in increased expression of MMP9 mRNA] (PMID 19299917)
- GGTI-2133 inhibits the reaction [Smoke analog results in increased secretion of MMP9 protein] (PMID 19299917)
- Simvastatin inhibits the reaction [Smoke analog results in increased activity of MMP9 protein] (PMID 16002570)
- Simvastatin inhibits the reaction [Smoke analog results in increased expression of MMP9 mRNA] (PMID 19299917)
- Simvastatin inhibits the reaction [Smoke analog results in increased secretion of MMP9 protein] (PMID 19299917)
- U 0126 inhibits the reaction [Smoke analog results in increased expression of MMP9 mRNA] (PMID 19299917)
- U 0126 inhibits the reaction [Smoke analog results in increased secretion of MMP9 protein] (PMID 19299917)
- Acetylcysteine inhibits the reaction [Smoke results in increased activity of MPO protein] (PMID 22664789)
- Indomethacin inhibits the reaction [Smoke promotes the reaction [Trinitrobenzenesulfonic Acid results in increased activity of MPO protein]] (PMID 11137876)
- Smoke promotes the reaction [Trinitrobenzenesulfonic Acid results in increased activity of MPO protein] (PMID 11137876)
- Simvastatin inhibits the reaction [Smoke analog results in increased activity of MRAS protein] (PMID 19299917)
- Simvastatin inhibits the reaction [Smoke analog results in increased phosphorylation of NFKBIA protein] (PMID 19299917)
- Plant Extracts inhibits the reaction [Smoke results in increased expression of NOS2 mRNA] (PMID 24257033)
- Plant Extracts inhibits the reaction [Smoke results in increased expression of NOS2 protein] (PMID 24257033)
- Simvastatin inhibits the reaction [Smoke analog affects the expression of NOS3 mRNA] (PMID 16002570)
- [Smoke results in increased abundance of Particulate Matter] which affects the expression of PIGF mRNA (PMID 38750704)
- [Smoke results in increased abundance of Particulate Matter] which results in increased expression of PIGF protein (PMID 38750704)
- acadesine inhibits the reaction [Smoke results in decreased phosphorylation of PRKAA1 protein] (PMID 36183783)
- Smoke promotes the reaction [Trinitrobenzenesulfonic Acid results in increased expression of PTGS2 mRNA] (PMID 11137876)
- Smoke promotes the reaction [Trinitrobenzenesulfonic Acid results in increased expression of PTGS2 protein] (PMID 11137876)
- Acetylcysteine inhibits the reaction [Smoke affects the localization of RELA protein] (PMID 22664789)
- Simvastatin inhibits the reaction [Smoke analog results in increased phosphorylation of RELA protein] (PMID 19299917)
- Smoke inhibits the reaction [SIRT1 protein binds to RELA protein] (PMID 17041012)
- Smoke results in increased acetylation of and results in increased activity of RELA protein (PMID 17041012)
- Resveratrol inhibits the reaction [Smoke results in decreased expression of SIRT1 protein] (PMID 36183783)
- SIRT1 protein affects the reaction [Smoke results in increased secretion of TNF protein] (PMID 17041012)
- Smoke results in decreased expression of and results in decreased activity of SIRT1 protein (PMID 17041012)
- Carbocysteine inhibits the reaction [Smoke analog results in increased expression of TNF protein] (PMID 24998638)
- Resveratrol inhibits the reaction [Smoke results in increased secretion of TNF protein] (PMID 17041012)
- Carbocysteine inhibits the reaction [Smoke analog results in increased expression of VEGFA protein] (PMID 24998638)
- [Smoke results in increased abundance of Particulate Matter] which results in increased expression of VEGFA protein (PMID 38750704)

Effects on cell and tissue processes:
- [Smoke results in increased abundance of Dronabinol] which results in decreased behavioral fear response, in Serum (PMID 27065006)
- Rimonabant inhibits the reaction [[Smoke results in increased abundance of Dronabinol] which results in decreased exploration behavior], in Serum (PMID 27065006)
- [Smoke results in increased abundance of Dronabinol] which results in decreased exploration behavior, in Serum (PMID 27065006)
- Carbocysteine inhibits the reaction [Smoke analog results in decreased glutathione peroxidase activity], in Lung (PMID 24998638)
- Plant Extracts inhibits the reaction [Smoke results in decreased glutathione peroxidase activity], in Brain (PMID 24257033)
- Plant Extracts inhibits the reaction [Smoke results in decreased glutathione peroxidase activity], in Liver (PMID 24257033)
- Plant Extracts inhibits the reaction [Smoke results in decreased glutathione peroxidase activity], in Lung (PMID 24257033)
- Smoke analog results in decreased glutathione peroxidase activity, in Lung (PMID 24998638)
- Smoke results in decreased glutathione peroxidase activity, in Brain (PMID 24257033)
- Smoke results in decreased glutathione peroxidase activity, in Liver (PMID 24257033)
- Smoke results in decreased glutathione peroxidase activity, in Lung (PMID 24257033)
- [Smoke results in increased abundance of Dronabinol] which affects locomotion involved in locomotory behavior, in Serum (PMID 27065006)
- [Smoke results in increased abundance of Particulate Matter] which affects placenta development, in Placenta (PMID 38750704)
- Resveratrol inhibits the reaction [Smoke results in increased positive regulation of blood pressure], in Cardiovascular System (PMID 36183783)
- [Smoke results in increased abundance of Dronabinol] which results in increased positive regulation of response to drug, in Serum (PMID 27065006)
- [[Smoke results in increased abundance of Dronabinol] which results in increased positive regulation of response to drug] which results in increased susceptibility to Rimonabant, in Serum (PMID 27065006)
- acadesine inhibits the reaction [Smoke results in increased positive regulation of vasoconstriction], in Mesenteric Arteries (PMID 36183783)
- Resveratrol inhibits the reaction [Smoke results in increased positive regulation of vasoconstriction], in Mesenteric Arteries (PMID 36183783)
- SB 203580 inhibits the reaction [Smoke results in increased positive regulation of vasoconstriction], in Mesenteric Arteries (PMID 36183783)
- Smoke results in increased positive regulation of vasoconstriction, in Mesenteric Arteries (PMID 36183783)
- U 0126 inhibits the reaction [Smoke results in increased positive regulation of vasoconstriction], in Mesenteric Arteries (PMID 36183783)
- Smoke results in increased reactive oxygen species metabolic process, in Brain, Mitochondria (PMID 24257033)
- Carbocysteine inhibits the reaction [Smoke analog results in decreased superoxide dismutase activity], in Lung (PMID 24998638)
- Plant Extracts inhibits the reaction [Smoke results in decreased superoxide dismutase activity], in Brain (PMID 24257033)
- Plant Extracts inhibits the reaction [Smoke results in decreased superoxide dismutase activity], in Liver (PMID 24257033)
- Plant Extracts inhibits the reaction [Smoke results in decreased superoxide dismutase activity], in Lung (PMID 24257033)
- Smoke analog results in decreased superoxide dismutase activity, in Lung (PMID 24998638)
- Smoke results in decreased superoxide dismutase activity, in Brain (PMID 24257033)
- Smoke results in decreased superoxide dismutase activity, in Liver (PMID 24257033)
- Smoke results in decreased superoxide dismutase activity, in Lung (PMID 24257033)
